# Acetylphosphatase (Acylphosphatase, acyp1, UniProt A3KPA7)

Organism: not recorded
EC: 3.6.1.7

## Reactions catalysed
Acetylphosphate + Water => Acetic acid + Phosphate